bli (ZFIN:ZDB-GENE-070117-2399)
GO-CAM causal activity model. Organism: Danio rerio.

Annotated activities:
- ZDB-GENE-070117-2399 acts causally upstream of or within developmental pigmentation [PMID 9007256]